Metabolic pathway of BS1801 in rat
Absorption, Distribution, Metabolism, and Excretion of [14C]BS1801, a Selenium-Containing Drug Candidate, in Rats. Cheng Yang, et al. Molecules. 2023 Dec;28(24). PMC10745422, F8

Metabolic pathway of BS1801 in rat. Cys, cysteine conjugation; GluA, glucuronidation; SO3, sulfation. Bold means reference standards available
